2-(2-(3,5-difluorophenyl)-2-hydroxyacetamido)-N-(3-methyl-4-oxo-4,5-dihydro-3H-benzo(d)(1,2)diazepin-5-yl)propanamide
Homo sapiens, Comparative Toxicogenomics Database, MeSH C522903

Interactions in context:
- 2-(2-(3,5-difluorophenyl)-2-hydroxyacetamido)-N-(3-methyl-4-oxo-4,5-dihydro-3H-benzo(d)(1,2)diazepin-5-yl)propanamide binds to and results in decreased activity of HM13 protein (PMID 17932033)
- 2-(2-(3,5-difluorophenyl)-2-hydroxyacetamido)-N-(3-methyl-4-oxo-4,5-dihydro-3H-benzo(d)(1,2)diazepin-5-yl)propanamide inhibits the reaction [L 685458 binds to HM13 protein] (PMID 17932033)
